Organism: Escherichia coli K-12 MG1655
Source: RegulonDB 14.5
Location: 1425377-1425980, forward strand
Promoter sequences: the transcription start is the capital letter

Genes in order:
1. ynaK (b1365): Rac prophage; ParB-like nuclease domain-containing protein YnaK
2. ydaY (b1366): Rac prophage; putative uncharacterized protein YdaY

Transcription units:
- ynaK, ydaY. Weak evidence.

Operon: ynaK-ydaY
